Maoto (ma-huang-tang) on host lipid mediator and transcriptome signature in influenza virus infection
PMC7896050

Candidate Mus musculus genes, from OCR of the figure and alias matching: fa, Paf, fc, Pgd, Eda, Cea
